EC 2.7.6.1: ribose-phosphate diphosphokinase (BRENDA) (part 1 of 6)
Reaction: ATP + D-ribose 5-phosphate = AMP + 5-phospho-alpha-D-ribose 1-diphosphate
Class: Transferases > Transferring phosphorus-containing groups > Diphosphotransferases
Synonyms: 5-phospho-alpha D-ribosyl 1-diphosphate synthase, 5-phosphoribose pyrophosphorylase, 5-phosphoribosyl-1-alpha-diphosphate synthase, 5-phosphoribosyl-1-pyrophosphate synthetase, 5-phosphoribosyl-alpha-1-pyrophosphate synthetase, ATP: D-ribose-5-phosphate pyrophosphotransferase, ATP:D-ribose-5-phosphate pyrophosphotransferase, bsPRS, Pcal_1127, phosphoribosyl diphosphate synthase, phosphoribosyl pyrophosphate synthase 1 (PRS-1), phosphoribosyl pyrophosphate synthase enzyme, phosphoribosyl pyrophosphate synthetase, phosphoribosyl-1-pyrophosphate synthetase, phosphoribosyl-diphosphate synthetase, phosphoribosylpyrophosphate synthase, phosphoribosylpyrophosphate synthetase, phosphoribosylpyrophosphate synthetase 1, phosphoribosylpyrophosphate synthetase subunit 1, PP-ribose P synthetase, PPRibP synthetase, PRibPP synthase, PRPP synthase, PRPP synthetase, PRPPase, PRPPS, PRPS1, PRS, PRS-I, PRS1, PrsA, pyrophosphokinase, ribose phosphate, pyrophosphoribosylphosphate synthetase, ribophosphate pyrophosphokinase, ribose-5-phosphate pyrophosphokinase, ribose-phosphate pyrophosphokinase, ribose-phosphate pyrophosphokinase 1, RPPK, SSO1045
BRENDA pathways: histidine metabolism
KEGG pathways: Biosynthesis of secondary metabolites; Microbial metabolism in diverse environments; Pentose phosphate pathway; Purine metabolism
MetaCyc pathways: PRPP biosynthesis

Protein:
- Bos taurus, Columba sp., Escherichia coli, Homo sapiens, Salmonella enterica subsp. enterica serovar Typhimurium, Bacillus subtilis, Saccharum officinarum, [Bacillus] caldolyticus, Saccharomyces cerevisiae, Mycobacterium tuberculosis, Mycobacterium tuberculosis H37Rv, Salmonella enterica, Salmonella enterica DM10373, Aspergillus nidulans, Aspergillus nidulans WJA01, Mycobacterium tuberculosis Rv1017, Mycobacterium tuberculosis Rv1017c, Hevea brasiliensis [Kian 1999, Switzer 1974, Arnvig 1990, Fox 1972, Switzer 1973, Nosal 1993, Becker 1975, Parry 1996, Balzarini 1995, Okada 1998, Eriksen 2002, Becker 2001, Tatibana 1995, Willemoes 1997, Becker 1996, Eriksen 2000, Willemoes 2000, Jarori 1995, Bentsen 1996, Napolitano 2005, Kaida 2005, Hove-Jensen 2004a, Hove-Jensen 2005, Hove-Jensen 2004b, Li 2007]
- further papers [Alderwick 2011, Koenigsknecht 2010, Zhong 2012, Lucarelli 2010, Breda 2012, Yu 2017]
- LT-2; Salmonella enterica subsp. enterica serovar Typhimurium [Switzer 1969]
- LT-2; Su 422 strain; Salmonella enterica subsp. enterica serovar Typhimurium [Switzer 1978]
- Su 422 strain; Salmonella enterica subsp. enterica serovar Typhimurium Su 422, Salmonella enterica subsp. enterica serovar Typhimurium [Switzer 1978, Schubert 1975]
- chicken; Gallus gallus [Switzer 1974]
- gene PRS; Eremothecium gossypii [Koslowsky 2008]
- lingcod; Ophiodon elongatus [Switzer 1974]
- mouse; Mus musculus [Switzer 1974]
- rat; Rattus norvegicus [Switzer 1974, Roth 1978, Ishijima 1991, Roth 1974, Kita 1989, Green 1973, Balzarini 1995, Sonoda 1997, Ishijima 1997, Tatibana 1995]
- rubber tree; Hevea brasiliensis [Gallois 1997]
- spinach; Spinacia oleracea [Ashihara 1977, Krath 2001a, Krath 1999, Krath 2001b]
- strain ATCC 10895, two genes AGR371C and AGL080C encode isozymes AgPRS2,4 and AgPRS3, respectively; Eremothecium gossypii [Jimenez 2008]
- H9D1K2 (Culex pipiens subsp. pallens); Culex pipiens [Hong 2013]
- Pcal_1127 (A3MV85) (gene Pcal_1127); Pyrobaculum calidifontis, Pyrobaculum calidifontis JCM 11548 [Bibi 2016]
- PRPS1 (P60891); Homo sapiens [de Brouwer 2007, Moran 2012]
- PRPS1 (P60891) (PRPS1 (P60891): gene PRPS1); Homo sapiens [Kim 2007]
- PRPS1 (P60891) (PRPS1 (P60891): gene PRS1); Homo sapiens [Li 2007]
- prps1b (Q08CA5), prps1a (Q4KME9) (prps1b (Q08CA5): isoform Prps1b; prps1a (Q4KME9): isoform Prps1a); Danio rerio [Pei 2016]
- prs (A0R3C8); Mycolicibacterium smegmatis, Mycolicibacterium smegmatis ATCC 700084 [Donini 2017]
- prs (E7EAU9); Bacillus amyloliquefaciens, Bacillus amyloliquefaciens IAM 1523 [Zakataeva 2012]
- prs (P0A717); Escherichia coli [Timofeev 2015]
- prs (Q58761); Methanocaldococcus jannaschii, Methanocaldococcus jannaschii DSM 2661 [Kadziola 2005]
- prs (Q5SHU3); Thermus thermophilus [Timofeev 2017]
- prs (Q72I58), TT_C1184 (Q72IE8) (prs (Q72I58): isoform PRPPS2; TT_C1184 (Q72IE8): isoform PRPPS1); Thermus thermophilus [Esipov 2016]
- prs (Q97CA5); Thermoplasma volcanium [Cherney 2011]
- prs (Q97Z86); Saccharolobus solfataricus, Saccharolobus solfataricus P2 [Andersen 2015]
- Q5AYB9 (Q5AYB9: isoform PrsA); Aspergillus nidulans, Aspergillus nidulans ATCC 38163 [Jiang 2017]

Reaction and mechanism:
- ATP + D-ribose 5-phosphate = AMP + 5-phospho-alpha-D-ribose 1-diphosphate (mechanism); Salmonella enterica subsp. enterica serovar Typhimurium, Gallus gallus, Mus musculus, Escherichia coli, Homo sapiens, Rattus norvegicus, Ophiodon elongatus, Columba sp. [Switzer 1974]
- ATP + D-ribose 5-phosphate = AMP + 5-phospho-alpha-D-ribose 1-diphosphate (ordered bi-bi reaction); Salmonella enterica subsp. enterica serovar Typhimurium, Homo sapiens, Spinacia oleracea [Switzer 1974, Fox 1972, Krath 2001a, Krath 2001b]
- ATP + D-ribose 5-phosphate = AMP + 5-phospho-alpha-D-ribose 1-diphosphate (ordered bi-bi reaction with ribose-5-phosphate binding first and 5-phosphoribose diphosphate being released last); Salmonella enterica subsp. enterica serovar Typhimurium, Homo sapiens [Switzer 1974, Fox 1972]
- ATP + D-ribose 5-phosphate = AMP + 5-phospho-alpha-D-ribose 1-diphosphate (sequential kinetic mechanism); Bacillus subtilis, Spinacia oleracea, Homo sapiens [Arnvig 1990, Krath 2001a, Becker 2001, Krath 2001b]
- ATP + D-ribose 5-phosphate = AMP + 5-phospho-alpha-D-ribose 1-diphosphate (steady state ordered mechanism in which Mg2+ binds first and D-ribose 5-phosphate binds last); Escherichia coli [Willemoes 1997]

Natural substrates and products:
- the phosphoribosyl pyrophosphate synthetase enzyme critical for nucleotide biosynthesis; Homo sapiens [Kim 2007]
- ATP + D-ribose 5-phosphate -> AMP + 5-phospho-alpha-D-ribose 1-diphosphate; Saccharolobus solfataricus, Saccharolobus solfataricus P2, Escherichia coli, Pyrobaculum calidifontis, Pyrobaculum calidifontis JCM 11548 [Andersen 2015, Timofeev 2015, Bibi 2016]
- ATP + D-ribose 5-phosphate -> AMP + 5-phospho-alpha-D-ribose 1-diphosphate (the enzymatic activity of PRS is regulated by both the activator phosphate and the inhibitor ADP competing for binding at a common allosteric regulatory site); Homo sapiens [Li 2007]
- ATP + D-ribose 5-phosphate <=> AMP + 5-phospho-alpha-D-ribose 1-diphosphate; Salmonella enterica subsp. enterica serovar Typhimurium, Escherichia coli, Homo sapiens, Rattus norvegicus, Columba sp., Spinacia oleracea [Switzer 1974, Balzarini 1995, Krath 2001a, Krath 1999, Willemoes 2000, Krath 2001b, Jarori 1995]
- ATP + D-ribose 5-phosphate <=> AMP + 5-phospho-alpha-D-ribose 1-diphosphate (the product phosphoribosyldiphosphate is required for the biosynthesis of purine, pyrimidine and pyridine nucleotides, L-histidine and L-tryptophan); Salmonella enterica subsp. enterica serovar Typhimurium, Rattus norvegicus, Bacillus subtilis, Salmonella enterica subsp. enterica serovar Typhimurium Su 422, Homo sapiens [Switzer 1969, Roth 1978, Arnvig 1990, Schubert 1975, Ishijima 1991, Roth 1974, Fox 1972, Switzer 1973, Nosal 1993, Kita 1989, Parry 1996, Balzarini 1995, Okada 1998, Sonoda 1997, Eriksen 2002, Ishijima 1997, Becker 2001, Tatibana 1995, Eriksen 2000]
- D-ribose 5-phosphate + ATP -> 5-phospho-alpha-D-ribose 1-diphosphate + AMP (biosynthesis of purines and pyrimidines); Homo sapiens [Kim 2007]
- D-ribose 5-phosphate + ATP -> phosphoribosyldiphosphate + AMP (PRPP (phosphoribosylpyrophosphate) synthetases are a family of enzymes that catalyse the synthesis of PRPP from ATP and R5P (ribose 5-phosphate) by transferring the beta, gamma-diphosphoryl moiety of ATP to the C1-hydroxy group of R5P.); Bacillus subtilis, Homo sapiens [Li 2007]
- ribose-5-phosphate + ATP -> phosphoribosyldiphosphate + AMP (first step in purine metabolic pathway); Homo sapiens [de Brouwer 2007]

Substrates and products:
- 2-deoxyribose-5-phosphate is not substrate; Salmonella enterica subsp. enterica serovar Typhimurium, Spinacia oleracea [Switzer 1974, Krath 2001b]
- D-ribitol-5-phosphate, alpha-methyl-D-ribofuranoside-5-phosphate, beta-methyl-D-ribofuranoside-5-phosphate are no substrates; Salmonella enterica subsp. enterica serovar Typhimurium [Switzer 1974]
- diphosphate donors GTP, CTP and UTP are not processed; Mycolicibacterium smegmatis, Mycolicibacterium smegmatis ATCC 700084 [Donini 2017]
- other nucleosides di and triphosphates than ATP do not serve as substrates; Salmonella enterica subsp. enterica serovar Typhimurium, Mus musculus, Homo sapiens, Columba sp. [Switzer 1974]
- ribose, ribose-1-phosphate, deoxyribose-5-phosphate, glucose-6-phosphate are not effective as substrates; Rattus norvegicus [Roth 1974]
- the enzyme is essentially unable to use GTP (0.4% of the activity obtained with ATP), UTP (0.5%) or CTP (3%) as phosphoryl donor; Methanocaldococcus jannaschii, Methanocaldococcus jannaschii DSM 2661 [Kadziola 2005]
- (R)9-(2-phosphonylmethoxypropyl)adenine + 5-phospho-alpha-D-ribose 1-diphosphate <=> (R)9-(2-phosphonylmethoxypropyl)adenine-diphosphate + D-ribose 5-phosphate; Escherichia coli, Homo sapiens, Rattus norvegicus [Balzarini 1995]
- (R)9-(3-fluoro-2-phosphonylmethoxypropyl)adenine + 5-phospho-alpha-D-ribose 1-diphosphate <=> (R)9-(3-fluoro-2-phosphonylmethoxypropyl)adenine-diphosphate + D-ribose 5-phosphate; Escherichia coli, Homo sapiens, Rattus norvegicus [Balzarini 1995]
- (S)9-(2-phosphonylmethoxypropyl)adenine + 5-phospho-alpha-D-ribose 1-diphosphate <=> (S)9-(2-phosphonylmethoxypropyl)adenine-diphosphate + D-ribose 5-phosphate; Escherichia coli, Homo sapiens, Rattus norvegicus [Balzarini 1995]
- (S)9-(3-fluoro-2-phosphonylmethoxypropyl)adenine + 5-phospho-alpha-D-ribose 1-diphosphate <=> (S)9-(3-fluoro-2-phosphonylmethoxypropyl)adenine-diphosphate + D-ribose 5-phosphate; Escherichia coli, Homo sapiens, Rattus norvegicus [Balzarini 1995]
- 2',3'-dideoxy-2',3'-didehydro-adenosine-5'-monophosphate + 5-phospho-alpha-D-ribose 1-diphosphate <=> 2',3'-dideoxy-2',3'-didehydro-adenosine-5'-triphosphate + D-ribose 5-phosphate; Escherichia coli, Homo sapiens, Rattus norvegicus [Balzarini 1995]
- 5'-adenylyl-beta,gamma-imidodiphosphate + D-ribose 5-phosphate -> ?; Mycobacterium tuberculosis, Mycobacterium tuberculosis H37Rv [Alderwick 2011]
- 9-(2-phosphonylmethoxyethoxy)adenine + 5-phospho-alpha-D-ribose 1-diphosphate <=> 9-(2-phosphonylmethoxyethoxy)adenine-diphosphate + D-ribose 5-phosphate; Escherichia coli, Homo sapiens, Rattus norvegicus [Balzarini 1995]
- 9-(2-phosphonylmethoxyethyl)adenine + 5-phospho-alpha-D-ribose 1-diphosphate <=> 9-(2-phosphonylmethoxyethyl)adenine-diphosphate + D-ribose 5-phosphate; Escherichia coli, Homo sapiens, Rattus norvegicus [Balzarini 1995]
- AMP + 5-phospho-alpha-D-ribose 1-diphosphate <=> ATP + D-ribose 5-phosphate; Escherichia coli, Homo sapiens, Rattus norvegicus [Balzarini 1995]
- ATP + 1,2,3-trihydroxy-4-cyclopentanemethanol-6-phosphate -> ? (very poor substrate); Salmonella enterica subsp. enterica serovar Typhimurium, Homo sapiens [Parry 1996]
- ATP + 1,4,5-trihydroxy-3-cyclopent-2-enemethanol-6-phosphate -> ? (very poor substrate, better than 1,2,3-trihydroxy-4-cyclopentanemethanol-6-phosphate); Salmonella enterica subsp. enterica serovar Typhimurium, Homo sapiens [Parry 1996]
- ATP + 6-deoxyhomoribose 6-phosphonate <=> AMP + 6-deoxyhomoribose 6-phosphonate 1-diphosphate; Mus musculus, Homo sapiens, Rattus norvegicus [Switzer 1974]
- ATP + D-ribose 5-phosphate -> AMP + 5-phospho-alpha-D-ribose 1-diphosphate; Bos taurus, Homo sapiens, Rattus norvegicus, Hevea brasiliensis, [Bacillus] caldolyticus, Bacillus subtilis, Bacillus amyloliquefaciens, Bacillus amyloliquefaciens IAM 1523, Aspergillus nidulans, Aspergillus nidulans WJA01, Culex pipiens, Mycobacterium tuberculosis, Mycobacterium tuberculosis Rv1017c, Mycolicibacterium smegmatis, Mycolicibacterium smegmatis ATCC 700084, Thermus thermophilus [Kian 1999, Becker 1975, Green 1973, Gallois 1997, Hove-Jensen 2004a, Hove-Jensen 2005, Zakataeva 2012, Zhong 2012, Hong 2013, Breda 2012, Donini 2017, Esipov 2016]
- ATP + D-ribose 5-phosphate -> AMP + 5-phospho-alpha-D-ribose 1-diphosphate (allosteric regulatory mechanism, overview); Homo sapiens [Li 2007]
- ATP + D-ribose 5-phosphate -> AMP + 5-phospho-alpha-D-ribose 1-diphosphate (the enzyme accepts ATP and dATP equally well as diphosphoryl donor); Methanocaldococcus jannaschii, Methanocaldococcus jannaschii DSM 2661 [Kadziola 2005]
- ATP + D-ribose 5-phosphate <=> AMP + 5-phospho-alpha-D-ribose 1-diphosphate; Salmonella enterica subsp. enterica serovar Typhimurium, Spinacia oleracea, Bacillus subtilis, Salmonella enterica subsp. enterica serovar Typhimurium Su 422, Rattus norvegicus, Homo sapiens [Switzer 1969, Ashihara 1977, Arnvig 1990, Schubert 1975, Ishijima 1991, Roth 1974, Fox 1972, Switzer 1973, Nosal 1993, Kita 1989, Parry 1996, Balzarini 1995, Okada 1998, Sonoda 1997, Eriksen 2002, Ishijima 1997, Becker 2001, Tatibana 1995, Eriksen 2000]
- ATP + D-ribose 5-phosphate <=> AMP + 5-phospho-alpha-D-ribose 1-diphosphate (ATP is bound to the enzyme in the form of MgATP2- complex); Homo sapiens [Becker 2001]
- ATP + D-ribose 5-phosphate <=> AMP + 5-phospho-alpha-D-ribose 1-diphosphate (highly specific for ATP; product: ribose product also known as 5-phosphoryl-D-ribofuranose alpha-1-diphosphate); Salmonella enterica subsp. enterica serovar Typhimurium, Mus musculus, Homo sapiens, Columba sp. [Switzer 1974]
- ATP + D-ribose 5-phosphate <=> AMP + 5-phospho-alpha-D-ribose 1-diphosphate (highly specific for ATP; product: ribose product also known as PRPP); Salmonella enterica subsp. enterica serovar Typhimurium, Columba sp., Salmonella enterica subsp. enterica serovar Typhimurium Su 422 [Switzer 1974, Switzer 1978]
- ATP + D-ribose 5-phosphate <=> AMP + 5-phospho-alpha-D-ribose 1-diphosphate (highly specific for D-ribose 5-phosphate); Rattus norvegicus [Roth 1978]
- ATP + D-ribose 5-phosphate <=> AMP + 5-phospho-alpha-D-ribose 1-diphosphate (highly specific for D-ribose 5-phosphate; product: ribose product also known as 5-phosphoryl-D-ribofuranose alpha-1-diphosphate); Salmonella enterica subsp. enterica serovar Typhimurium, Homo sapiens, Rattus norvegicus [Switzer 1974]
- ATP + D-ribose 5-phosphate <=> AMP + 5-phospho-alpha-D-ribose 1-diphosphate (highly specific for D-ribose 5-phosphate; product: ribose product also known as PRPP); Salmonella enterica subsp. enterica serovar Typhimurium [Switzer 1974]
- ATP + D-ribose 5-phosphate <=> AMP + 5-phospho-alpha-D-ribose 1-diphosphate (maximal velocity of the reverse reaction is 9-10% of the forward reaction; product: ribose product also known as 5-phosphoryl-D-ribofuranose alpha-1-diphosphate); Salmonella enterica subsp. enterica serovar Typhimurium [Switzer 1974]
- ATP + D-ribose 5-phosphate <=> AMP + 5-phospho-alpha-D-ribose 1-diphosphate (maximal velocity of the reverse reaction is 9-10% of the forward reaction; product: ribose product also known as PRPP); Salmonella enterica subsp. enterica serovar Typhimurium, Salmonella enterica subsp. enterica serovar Typhimurium Su 422 [Switzer 1974, Switzer 1978]
- ATP + D-ribose 5-phosphate <=> AMP + 5-phospho-alpha-D-ribose 1-diphosphate (product: ribose product also known as 5-phosphoryl-D-ribofuranose alpha-1-diphosphate); Gallus gallus, Escherichia coli, Ophiodon elongatus [Switzer 1974]
- ATP + D-ribose 5-phosphate => AMP + 5-phospho-alpha-D-ribose 1-diphosphate; Mycobacterium tuberculosis, Mycobacterium tuberculosis H37Rv, Thermoplasma volcanium, Salmonella enterica, Salmonella enterica DM10373 [Alderwick 2011, Cherney 2011, Koenigsknecht 2010]
- ATP + D-ribose 5-phosphothionate <=> AMP + 5-phosphotionate-alpha-D-ribose 1-diphosphate; Mus musculus, Homo sapiens, Rattus norvegicus [Switzer 1974]
- ATP + ribulose-5-phosphate <=> AMP + 5-phospho-ribulose-1-diphosphate; Homo sapiens [Becker 2001]
- CTP + D-ribose 5-phosphate -> CMP + 5-phospho-alpha-D-ribose 1-diphosphate; Mycobacterium tuberculosis, Mycobacterium tuberculosis Rv1017c, Pyrobaculum calidifontis, Pyrobaculum calidifontis JCM 11548 [Breda 2012, Bibi 2016]
- CTP + D-ribose 5-phosphate -> CMP + 5-phospho-alpha-D-ribose 1-diphosphate (does not serve as substrate); Salmonella enterica subsp. enterica serovar Typhimurium, Mus musculus, Homo sapiens, Columba sp., Hevea brasiliensis [Switzer 1974, Gallois 1997]
- CTP + D-ribose 5-phosphate <=> CMP + 5-phospho-alpha-D-ribose 1-diphosphate; Rattus norvegicus, Spinacia oleracea [Roth 1974, Krath 2001a]
- CTP + D-ribose 5-phosphate <=> CMP + 5-phospho-alpha-D-ribose 1-diphosphate (less effective than ATP); Spinacia oleracea [Krath 2001b]
- CTP + D-ribose 5-phosphate <=> CMP + 5-phospho-alpha-D-ribose 1-diphosphate (less than 3% of the activity with ATP); Salmonella enterica subsp. enterica serovar Typhimurium, Salmonella enterica subsp. enterica serovar Typhimurium Su 422 [Switzer 1978]
- dATP + D-ribose 5-phosphate -> dAMP + 5-phospho-alpha-D-ribose 1-diphosphate; Pyrobaculum calidifontis, Pyrobaculum calidifontis JCM 11548 [Bibi 2016]
- dATP + D-ribose 5-phosphate -> dAMP + 5-phospho-alpha-D-ribose 1-diphosphate (the enzyme accepts ATP and dATP equally well as diphosphoryl donor); Methanocaldococcus jannaschii, Methanocaldococcus jannaschii DSM 2661 [Kadziola 2005]
- dATP + D-ribose 5-phosphate <=> dAMP + 5-phospho-alpha-D-ribose 1-diphosphate; Rattus norvegicus, Spinacia oleracea [Switzer 1974, Roth 1978, Krath 2001a]
- dATP + D-ribose 5-phosphate <=> dAMP + 5-phospho-alpha-D-ribose 1-diphosphate (equally effective as ATP); Spinacia oleracea [Krath 2001b]
- dATP + D-ribose 5-phosphate <=> dAMP + 5-phospho-alpha-D-ribose 1-diphosphate (in erythrocyte enzyme and tumor cell enzyme); Mus musculus, Homo sapiens [Switzer 1974]
- dATP + D-ribose 5-phosphate <=> dAMP + 5-phospho-alpha-D-ribose 1-diphosphate (slightly more effective than ATP); Rattus norvegicus [Roth 1974]
- GTP + D-ribose 5-phosphate -> GMP + 5-phospho-alpha-D-ribose 1-diphosphate; Mycobacterium tuberculosis, Mycobacterium tuberculosis Rv1017c, Pyrobaculum calidifontis, Pyrobaculum calidifontis JCM 11548 [Breda 2012, Bibi 2016]
- GTP + D-ribose 5-phosphate -> GMP + 5-phospho-alpha-D-ribose 1-diphosphate (does not serve as substrate); Hevea brasiliensis [Gallois 1997]
- GTP + D-ribose 5-phosphate <=> GMP + 5-phospho-alpha-D-ribose 1-diphosphate; Spinacia oleracea [Krath 2001a]
- GTP + D-ribose 5-phosphate <=> GMP + 5-phospho-alpha-D-ribose 1-diphosphate (less effective than ATP); Spinacia oleracea [Krath 2001b]
- GTP + D-ribose 5-phosphate <=> GMP + 5-phospho-alpha-D-ribose 1-diphosphate (less than 3% of the activity with ATP); Salmonella enterica subsp. enterica serovar Typhimurium, Salmonella enterica subsp. enterica serovar Typhimurium Su 422 [Switzer 1978]
- ITP + D-ribose 5-phosphate -> IMP + 5-phospho-alpha-D-ribose 1-diphosphate (does not serve as substrate); Hevea brasiliensis [Gallois 1997]
- ITP + D-ribose 5-phosphate <=> IMP + 5-phospho-alpha-D-ribose 1-diphosphate (less than 3% of the activity with ATP); Salmonella enterica subsp. enterica serovar Typhimurium [Switzer 1978]
- Mg-ATP2- + D-ribose 5-phosphate -> Mg-AMP2- + 5-phospho-alpha-D-ribose 1-diphosphate; Mycobacterium tuberculosis, Mycobacterium tuberculosis Rv1017 [Lucarelli 2010]
- Mn-ATP2- + D-ribose 5-phosphate -> Mn-AMP + 5-phospho-alpha-D-ribose 1-diphosphate; Mycobacterium tuberculosis, Mycobacterium tuberculosis Rv1017 [Lucarelli 2010]
- UTP + D-ribose 5-phosphate -> UMP + 5-phospho-alpha-D-ribose 1-diphosphate; Mycobacterium tuberculosis, Mycobacterium tuberculosis Rv1017c, Pyrobaculum calidifontis, Pyrobaculum calidifontis JCM 11548 [Breda 2012, Bibi 2016]
- UTP + D-ribose 5-phosphate -> UMP + 5-phospho-alpha-D-ribose 1-diphosphate (does not serve as substrate); Salmonella enterica subsp. enterica serovar Typhimurium, Mus musculus, Homo sapiens, Columba sp., Hevea brasiliensis [Switzer 1974, Gallois 1997]
- UTP + D-ribose 5-phosphate <=> UMP + 5-phospho-alpha-D-ribose 1-diphosphate; Rattus norvegicus, Spinacia oleracea [Roth 1974, Krath 2001a]
- UTP + D-ribose 5-phosphate <=> UMP + 5-phospho-alpha-D-ribose 1-diphosphate (less effective than ATP); Spinacia oleracea [Krath 2001b]
- UTP + D-ribose 5-phosphate <=> UMP + 5-phospho-alpha-D-ribose 1-diphosphate (less than 3% of the activity with ATP); Salmonella enterica subsp. enterica serovar Typhimurium, Salmonella enterica subsp. enterica serovar Typhimurium Su 422 [Switzer 1978]

References:
[Kian 1999] Kian, I.A.; Etingof, R.N. Purine biosynthesis de novo in bovine retina: purification and characterization of amidophosphoribosyl transferase and phosphoribosyl pyrophosphate synthetase (1999), Biochemistry, 64, 648-651.
[Switzer 1969] Switzer, R.L. Regulation and mechanism of phosphoribosylpyrophosphate synthetase. I. Purification and properties of the enzyme from Salmonella typhimurium (1969), J. Biol. Chem., 244, 2854-2863.
[Ashihara 1977] Ashihara, H. Characterization of phosphoribosylpyrophosphate synthetase from spinach leaves (1977), Z. Pflanzenphysiol., 83, 379-392.
[Switzer 1974] Switzer, R.L. Phosphoribosylpyrophosphate synthetase and related pyrophosphokinases (1974), The Enzymes,3rd Ed. (Boyer,P. D. ,ed. ), 10, 607-629.
[Switzer 1978] Switzer, R.L.; Gibson, K.J. Phosphoribosylpyrophosphate synthetase (ribose-5-phosphate pyrophosphokinase) from Salmonella typhimurium (1978), Methods Enzymol., 51, 3-11.
[Roth 1978] Roth, D.G.; White, C.; Deuel, T.F. Ribosephosphate pyrophosphokinase (rat liver) (1978), Methods Enzymol., 51, 12-17.
[Arnvig 1990] Arnvig, K.; Hove-Jensen, B.; Switzer, R.L. Purification and properties of phosphoribosyl-diphosphate synthetase from Bacillus subtilis (1990), Eur. J. Biochem., 192, 195-200.
[Schubert 1975] Schubert, K.R.; Switzer, R.L.; Shelton, E. Studies of the quaternary structure and the chemical properties of phosphoribosylpyrophosphate synthetase from Salmonella typhimurium (1975), J. Biol. Chem., 250, 7492-7500.
[Ishijima 1991] Ishijima, S.; Kita, K.; Ahmad, I.; Ishizuka, T.; Taira, M.; Tatibana, M. Expression of rat phosphoribosylpyrophosphate synthetase subunits I and II in Escherichia coli. Isolation and characterization of the recombinant isoforms (1991), J. Biol. Chem., 266, 15693-15697.
[Roth 1974] Roth, D.G.; Shelton, E.; Deuel, T.F. Purification and properties of phosphoribosyl pyrophosphate synthetase from rat liver (1974), J. Biol. Chem., 249, 291-296.
[Fox 1972] Fox, I.H.; Kelley, W.N. Human phosphoribosylpyrophosphate synthetase. Kinetic mechanism and end product inhibition (1972), J. Biol. Chem., 247, 2126-2131.
[Switzer 1973] Switzer, R.L.; Sogin, D.C. Regulation and mechanism of phosphoribosylpyrophosphate synthetase. V. Inhibition by end products and regulation by adenosine diphosphate (1973), J. Biol. Chem., 248, 1063-1073.
[Nosal 1993] Nosal, J.M.; Switzer, R.L.; Becker, M.A. Overexpression, purification, and characterization of recombinant human 5-phosphoribosyl-1-pyrophosphate synthetase isozymes I and II (1993), J. Biol. Chem., 268, 10168-10175.
[Becker 1975] Becker, M.A.; Kostel, P.J.; Meyer, L.J. Human phosphoribosylpyrophosphate synthetase. Comparison of purified normal and mutant enzymes (1975), J. Biol. Chem., 250, 6822-6830.
[Kita 1989] Kita, K.; Otsuki, T.; Ishizuka, T.; Tatibana, M. Rat liver phosphoribosyl pyrophosphate synthetase: existence of the purified enzyme as heterogeneous aggregates and identification of the catalytic subunit (1989), J. Biochem., 105, 736-741.
[Green 1973] Green, C.D.; Martin, D.W. Characterization of a feedback-resistant phosphoribosylpyrophosphate synthetase from cultured, mutagenized hepatoma cells that overproduce purines (1973), Proc. Natl. Acad. Sci. USA, 70, 3698-3702.
[Parry 1996] Parry, R.J.; Burns, M.R.; Skae, P.N.; Hoyt, J.C.; Pal, B. Carbocyclic analogues of D-ribose-5-phosphate: synthesis and behavior with 5-phosphoribosyl alpha-1-pyrophosphate synthetases (1996), Bioorg. Med. Chem., 4, 1077-1088.
[Balzarini 1995] Balzarini, J.; Nave, J.F.; Becker, M.A.; Tatibana, M.; De Clercq, E. Kinetic properties of adenine nucleotide analogs against purified 5-phosphoribosyl-1-pyrophosphate synthetase from E. coli, rat liver and human erythrocytes (1995), Nucleosides Nucleotides, 14, 1861-1871.
[Okada 1998] Okada, N.N.; Ishizuka, T.; Isogai, E.; Suzuki, N.; Tatibana, M. Variation of phosphoribosylpyrophosphate synthetase activity in human cells (1998), Biochem. Mol. Biol. Int., 44, 1059-1067.
[Sonoda 1997] Sonoda, T.; Kita, K.; Ishijima, S.; Ishizuka, T.; Ahmad, I.; Tatibana, M. Kinetic and regulatory properties of rat liver phosphoribosylpyrophosphate synthetase complex are partly distinct from those of isolated recombinant component catalytic subunits (1997), J. Biochem., 122, 635-640.
[Eriksen 2002] Eriksen, T.A.; Kadziola, A.; Larsen, S. Binding of cations in Bacillus subtilis phosphoribosyldiphosphate synthetase and their role in catalysis (2002), Protein Sci., 11, 271-279.
[Ishijima 1997] Ishijima, S.; Asai, T.; Kita, K.; Sonoda, T.; Tatibana, M. Partial reconstitution of mammalian phosphoribosylpyrophosphate synthetase in Escherichia coli cells. Coexpression of catalytic subunits with the 39-kDa associated protein leads to formation of soluble multimeric complexes of various compositions (1997), Biochim. Biophys. Acta, 1342, 28-36.
[Krath 2001a] Krath, B.N.; Hove-Jensen, B. Implications of secondary structure prediction and amino acid sequence comparison of class I and class II phosphoribosyl diphosphate synthases on catalysis, regulation, and quaternary structure (2001), Protein Sci., 10, 2317-2324.
[Becker 2001] Becker, M.A. Phosphoribosylpyrophosphate synthetase and the regulation of phosphoribosylpyrophosphate production in human cells (2001), Prog. Nucleic Acid Res. Mol. Biol., 69, 115-148.
[Tatibana 1995] Tatibana, M.; Kita, K.; Taira, M.; Ishijima, S.; Sonoda, T.; Ishizuka, T.; Iizasa, T.; Ahmad, I. Mammalian phosphoribosyl-pyrophosphate synthetase (1995), Adv. Enzyme Regul., 35, 229-249.
[Willemoes 1997] Willemoes, M.; Hove-Jensen, B. Binding of divalent magnesium by Escherichia coli phosphoribosyl diphosphate synthetase (1997), Biochemistry, 36, 5078-5083.
[Becker 1996] Becker, M.A.; Taylor, W.; Smith, P.R.; Ahmed, M. Overexpression of the normal phosphoribosylpyrophosphate synthetase 1 isoform underlies catalytic superactivity of human phosphoribosylpyrophosphate synthetase (1996), J. Biol. Chem., 271, 19894-19899.
[Eriksen 2000] Eriksen, T.A.; Kadziola, A.; Bentsen, A.K.; Harlow, K.W.; Larsen, S. Structural basis for the function of Bacillus subtilis phosphoribosyl-pyrophosphate synthetase (2000), Nat. Struct. Biol., 7, 303-308.
[Gallois 1997] Gallois, R.; Prevot, J.C.; Clement, A.; Jacob, J.L. Purification and characterization of phosphoribosylpyrophosphate synthetase from rubber tree latex (1997), Plant Physiol., 115, 847-852.
[Krath 1999] Krath, B.N.; Hove-Jensen, B. Organellar and cytosolic localization of four phosphoribosyl diphosphate synthase isozymes in spinach (1999), Plant Physiol., 119, 497-506.
[Willemoes 2000] Willemoes, M.; Hove-Jensen, B.; Larsen, S. Steady state kinetic model for the binding of substrates and allosteric effectors to Escherichia coli phosphoribosyl-diphosphate synthase (2000), J. Biol. Chem., 275, 35408-35412.
[Krath 2001b] Krath, B.N.; Hove-Jensen, B. Class II recombinant phosphoribosyl diphosphate synthase from spinach. Phosphate independence and diphosphoryl donor specificity (2001), J. Biol. Chem., 276, 17851-17856.
[Jarori 1995] Jarori, G.K.; Murali, N.; Switzer, R.L.; Rao, B.D.N. Conformation of MgATP bound to 5-phospho-a-D-ribose 1-diphosphate synthetase by two-dimensional transferred nuclear Overhauser effect spectroscopy (1995), Eur. J. Biochem., 230, 517-524.
[Bentsen 1996] Bentsen, A.K.; Larsen, T.A.; Kadziola, A.; Larsen, S.; Harlow, K.W. Overexpression of Bacillus subtilis phosphoribosylpyrophosphate synthetase and crystallization and preliminary X-ray characterization of the free enzyme and its substrate-effector complexes (1996), Proteins, 24, 238-246.
[Napolitano 2005] Napolitano, H.B.; Sculaccio, S.A.; Thiemann, O.H.; Oliva, G. Preliminary crystallographic analysis of sugar cane phosphoribosylpyrophosphate synthase (2005), Acta Crystallogr. Sect. F, F61, 49-51.
[Kaida 2005] Kaida, A.; Ariumi, Y.; Baba, K.; Matsubae, M.; Takao, T.; Shimotohno, K. Identification of a novel p300-specific-associating protein, PRS1 (phosphoribosylpyrophosphate synthetase subunit 1) (2005), Biochem. J., 391, 239-247.
[Hove-Jensen 2004a] Hove-Jensen, B.; McGuire, J.N. Surface exposed amino acid differences between mesophilic and thermophilic phosphoribosyl diphosphate synthase (2004), Eur. J. Biochem., 271, 4526-4533.
[Hove-Jensen 2005] Hove-Jensen, B.; Bentsen, A.K.; Harlow, K.W. Catalytic residues Lys197 and Arg199 of Bacillus subtilis phosphoribosyl diphosphate synthase. Alanine-scanning mutagenesis of the flexible catalytic loop (2005), FEBS J., 272, 3631-3639.
[Hove-Jensen 2004b] Hove-Jensen, B. Heterooligomeric phosphoribosyl diphosphate synthase of Saccharomyces cerevisiae: combinatorial expression of the five PRS genes in Escherichia coli (2004), J. Biol. Chem., 279, 40345-40350.
[de Brouwer 2007] de Brouwer, A.P.; Williams, K.L.; Duley, J.A.; van Kuilenburg, A.B.; Nabuurs, S.B.; Egmont-Petersen, M.; Lugtenberg, D.; Zoetekouw, L.; Banning, M.J.; Roeffen, M.; Hamel, B.C.; Weaving, L.; Ouvrier, R.A.; Donald, J.A.; Wevers, R.A.; Christodoulou, J.; van Bokhoven, H. Arts syndrome is caused by loss-of-function mutations in PRPS1 (2007), Am. J. Hum. Genet., 81, 507-518.
[Kim 2007] Kim, H.J.; Sohn, K.M.; Shy, M.E.; Krajewski, K.M.; Hwang, M.; Park, J.H.; Jang, S.Y.; Won, H.H.; Choi, B.O.; Hong, S.H.; Kim, B.J.; Suh, Y.L.; Ki, C.S.; Lee, S.Y.; Kim, S.H.; Kim, J.W. Mutations in PRPS1, which encodes the phosphoribosyl pyrophosphate synthetase enzyme critical for nucleotide biosynthesis, cause hereditary peripheral neuropathy with hearing loss and optic neuropathy (cmtx5) (2007), Am. J. Hum. Genet., 81, 552-558.
[Li 2007] Li, S.; Lu, Y.; Peng, B.; Ding, J. Crystal structure of human phosphoribosylpyrophosphate synthetase 1 reveals a novel allosteric site (2007), Biochem. J., 401, 39-47.
[Jimenez 2008] Jimenez, A.; Santos, M.A.; Revuelta, J.L. Phosphoribosyl pyrophosphate synthetase activity affects growth and riboflavin production in Ashbya gossypii (2008), BMC Biotechnol., 8, 67.
[Koslowsky 2008] Koslowsky, S.; Riegler, H.; Bergmueller, E.; Zrenner, R. Higher biomass accumulation by increasing phosphoribosylpyrophosphate synthetase activity in Arabidopsis thaliana and Nicotiana tabacum (2008), Plant Biotechnol. J., 6, 281-294.
[Moran 2012] Moran, R.; Kuilenburg, A.B.; Duley, J.; Nabuurs, S.B.; Retno-Fitri, A.; Christodoulou, J.; Roelofsen, J.; Yntema, H.G.; Friedman, N.R.; van Bokhoven, H.; de Brouwer, A.P. Phosphoribosylpyrophosphate synthetase superactivity and recurrent infections is caused by a p.Val142Leu mutation in PRS-I (2012), Am. J. Med. Genet. A, 158A, 455-460.
[Zakataeva 2012] Zakataeva, N.P.; Romanenkov, D.V.; Skripnikova, V.S.; Vitushkina, M.V.; Livshits, V.A.; Kivero, A.D.; Novikova, A.E. Wild-type and feedback-resistant phosphoribosyl pyrophosphate synthetases from Bacillus amyloliquefaciens: purification, characterization, and application to increase purine nucleoside production (2012), Appl. Microbiol. Biotechnol., 93, 2023-2033.
[Alderwick 2011] Alderwick, L.J.; Lloyd, G.S.; Lloyd, A.J.; Lovering, A.L.; Eggeling, L.; Besra, G.S. Biochemical characterization of the Mycobacterium tuberculosis phosphoribosyl-1-pyrophosphate synthetase (2011), Glycobiology, 21, 410-425.
[Cherney 2011] Cherney, M.M.; Cherney, L.T.; Garen, C.R.; James, M.N. The structures of Thermoplasma volcanium phosphoribosyl pyrophosphate synthetase bound to ribose-5-phosphate and ATP analogs (2011), J. Mol. Biol., 413, 844-856.
[Koenigsknecht 2010] Koenigsknecht, M.; Fenlon, L.; Downs, D. Phosphoribosylpyrophosphate synthetase (PrsA) variants alter cellular pools of ribose 5-phosphate and influence thiamine synthesis in Salmonella enterica (2010), Microbiology, 156, 950-959.
[Zhong 2012] Zhong, G.; Wei, W.; Guan, Q.; Ma, Z.; Wei, H.; Xu, X.; Zhang, S.; Lu, L. Phosphoribosyl pyrophosphate synthetase, as a suppressor of the sepH mutation in Aspergillus nidulans, is required for the proper timing of septation (2012), Mol. Microbiol., 86, 894-907.
[Hong 2013] Hong, S.; Zhou, D.; Chen, C.; Wang, W.; Lv, Y.; Ye, Y.; Zou, P.; Yv, J.; Chang, X.; Yv, X.; Shi, L.; Ma, L.; Sun, Y.; Zhang, D.; Shen, B.; Zhu, C. Ribose-phosphate pyrophosphokinase 1 (PRPS1) associated with deltamethrin resistance in Culex pipiens pallens (2013), Parasitol. Res., 112, 847-854.
[Lucarelli 2010] Lucarelli, A.P.; Buroni, S.; Pasca, M.R.; Rizzi, M.; Cavagnino, A.; Valentini, G.; Riccardi, G.; Chiarelli, L.R. Mycobacterium tuberculosis phosphoribosylpyrophosphate synthetase: biochemical features of a crucial enzyme for mycobacterial cell wall biosynthesis (2010), PLoS ONE, 5, e15494.
[Breda 2012] Breda, A.; Martinelli, L.K.; Bizarro, C.V.; Rosado, L.A.; Borges, C.B.; Santos, D.S.; Basso, L.A. Wild-type phosphoribosylpyrophosphate synthase (PRS) from Mycobacterium tuberculosis: a bacterial class II PRS? (2012), PLoS ONE, 7, e39245.
[Kadziola 2005] Kadziola, A.; Jepsen, C.H.; Johansson, E.; McGuire, J.; Larsen, S.; Hove-Jensen, B. Novel class III phosphoribosyl diphosphate synthase: structure and properties of the tetrameric, phosphate-activated, non-allosterically inhibited enzyme from Methanocaldococcus jannaschii (2005), J. Mol. Biol., 354, 815-828.
[Andersen 2015] Andersen, R.W.; Leggio, L.L.; Hove-Jensen, B.; Kadziola, A. Structure of dimeric, recombinant Sulfolobus solfataricus phosphoribosyl diphosphate synthase: a bent dimer defining the adenine specificity of the substrate ATP (2015), Extremophiles, 19, 407-415.
[Timofeev 2015] Timofeev, V.; Abramchik, Y.; Zhukhlistova, N.; Kuranova, I. Crystallization and preliminary X-ray diffraction study of phosphoribosyl pyrophosphate synthetase from E. coli (2015), Crystallogr. Rep., 60, 685-688.
[Bibi 2016] Bibi, T.; Perveen, S.; Aziz, I.; Bashir, Q.; Rashid, N.; Imanaka, T.; Akhtar, M. Pcal_1127, a highly stable and efficient ribose-5-phosphate pyrophosphokinase from Pyrobaculum calidifontis (2016), Extremophiles, 20, 821-830.
[Timofeev 2017] Timofeev, V.I.; Sinitsyna, E.V.; Kostromina, M.A.; Muravieva, T.I.; Makarov, D.A.; Mikheeva, O.O.; Kuranova, I.P.; Esipov, R.S. Crystal structure of recombinant phosphoribosylpyrophosphate synthetase 2 from Thermus thermophilus HB27 complexed with ADP and sulfate ions (2017), Acta Crystallogr. Sect. F, 73, 369-375 .
[Yu 2017] Yu, H.; Zhang, Y.; Zhang, D.; Lu, Y.; He, H.; Zheng, F.; Wang, M. Identification of a ribose-phosphate pyrophosphokinase that can interact in vivo with the anaphase promoting complex/cyclosome (2017), Int. J. Mol. Sci., 18, 617 .
[Jiang 2017] Jiang, P.; Wei, W.F.; Zhong, G.W.; Zhou, X.G.; Qiao, W.R.; Fisher, R.; Lu, L. The function of the three phosphoribosyl pyrophosphate synthetase (Prs) genes in hyphal growth and conidiation in Aspergillus nidulans (2017), Microbiology, 163, 218-232 .
[Donini 2017] Donini, S.; Garavaglia, S.; Ferraris, D.M.; Miggiano, R.; Mori, S.; Shibayama, K.; Rizzi, M. Biochemical and structural investigations on phosphoribosylpyrophosphate synthetase from Mycobacterium smegmatis (2017), PLoS ONE, 12, e0175815 .
[Esipov 2016] Esipov, R.; Abramchik, Y.; Fateev, I.; Muravyova, T.; Artemova, K.; Konstantinova, I.; Kuranova, I.; Miroshnikov, A. Recombinant phosphoribosyl pyrophosphate synthetases from Thermus thermophilus HB27 Isolation and properties (2016), Russ. J. Bioorg. Chem., 42, 512-521 .
[Pei 2016] Pei, W.; Xu, L.; Varshney, G.K.; Carrington, B.; Bishop, K.; Jones, M.; Huang, S.C.; Idol, J.; Pretorius, P.R.; Beirl, A.; Schimmenti, L.A.; Kindt, K.S.; Sood, R.; Burgess, S.M. Additive reductions in zebrafish PRPS1 activity result in a spectrum of deficiencies modeling several human PRPS1-associated diseases (2016), Sci. Rep., 6, 29946 .